Organism: Homo sapiens
Source: UniProt tissue, tissue

Members (8):
1. CCDC134, CD180, DEF6, GPR61, HLA-E, HLA-F, MR1, PYDC5

Category: T cells